# GSK-3 group

Organism: Gallus gallus
Source: Phospho.ELM

Substrates and sites (1):
- MYB (MYB proto-oncogene, transcription factor): S346 TRTSGDNAPVSCLGEHHHCTP; T355 VSCLGEHHHCTPSPPVDHGCL; S357 CLGEHHHCTPSPPVDHGCLPE; PMID 1956339
